Ortholog: MFS transporter, SP family, solute carrier family 2 (facilitated glucose transporter), member 6
KEGG ortholog K08144
Symbol: SLC2A6, GLUT6

Pathways:
  Lysosome (map04142)

Functional classification:
  KEGG Orthology (KO) > Brite Hierarchies > Protein families: signaling and cellular processes > Transporters
  Transporters > Solute carrier family (SLC) > SLC2: Facilitative GLUT transporter
  Transporters > Major facilitator superfamily (MFS) > Sugar transporters > Sugar porter (SP) family

Genes in model organisms:
  Homo sapiens (human): SLC2A6
  Mus musculus (house mouse): Slc2a6
  Rattus norvegicus (rat): Slc2a6
  Danio rerio (zebrafish): slc2a6

Cross-references:
  GO: 0005355
  TC: 2.A.1.1

References:
  Zhao FQ and Keating AF. Functional properties and genomics of glucose transporters. Curr Genomics 8:113-28 (2007) doi:10.2174/138920207780368187
